MNXR154250: Acyl CoA dehydrogenase cis hexadec 4 enoyl CoA

Reaction: Trans cis hexadeca 2 4 dienoyl CoA + FADH2 = Cis hexadec 4 enoyl CoA + FAD
Not balanced or not checked.

The same reaction in each source database:
- BiGG ACOAD30f (Acyl CoA dehydrogenase cis hexadec 4 enoyl CoA): Flavin adenine dinucleotide reduced + Trans cis hexadeca 2 4 dienoyl CoA = Flavin adenine dinucleotide oxidized + Cis hexadec 4 enoyl CoA
